Sialyl-3-paragloboside (cpd21550) in ModelSEED biochemistry

Synonyms: 3'-LM1; IV3-a-Neu5Ac-nLc4Cer; snLc4Cer

KEGG G00062

Formed in:
- CMP-N-acetylneuraminate + Lc4Cer <=> CMP + Sialyl-3-paragloboside (rxn39590)
Consumed in:
- CMP-N-acetylneuraminate + Sialyl-3-paragloboside <=> CMP + 3',8'-LD1 (rxn39592)
- GDP-L-fucose + Sialyl-3-paragloboside <=> GDP + IV3NeuAc,III3Fuc-nLc4Cer (rxn39599)